A lipid-related gene of Macaca mulatta (LIPID MAPS Proteome Database).

Summary: may mediate MAPlA and MAPlB microtubule binding activity during development of the nervous system [RGD, Feb 2006]

The entry described above is Map1lc3b, microtubule-associated protein 1 light chain 3 beta (Macaca mulatta).